MNXR137814: rhamnosyltransferase chain A

Reaction: (3S)-hydroxydecanoyl-CoA + ACP = CoA + (R)-3-Hydroxydecanoyl-[acyl-carrier protein]
Not balanced or not checked.
Compounds:
- (3S)-hydroxydecanoyl-CoA (MNXM1104681; chebi:62616), C31H50N7O18P3S, charge -4, SMILES CCCCCCC[C@H](O)CC(=O)SCCNC(=O)CCNC(=O)[C@H](O)C(C)(C)COP(=O)([O-])OP(=O)([O-])OC[C@H]1O[C@@H](N2C=NC3=C2N=CN=C3N)[C@H](O)[C@@H]1OP(=O)([O-])[O-]
- ACP (MNXM740696; seedM:cpd11493)
- CoA (MNXM727276; chebi:57287), C21H32N7O16P3S, charge -4, SMILES CC(C)(COP(=O)([O-])OP(=O)([O-])OC[C@H]1O[C@@H](N2C=NC3=C2N=CN=C3N)[C@H](O)[C@@H]1OP(=O)([O-])[O-])[C@@H](O)C(=O)NCCC(=O)NCCS
- (R)-3-Hydroxydecanoyl-[acyl-carrier protein] (MNXM728731; seedM:cpd11482)

The same reaction in each source database:
- ModelSEED rxn13902 (rhamnosyltransferase chain A; RHLA): CoA + (R)-3-Hydroxydecanoyl-[acyl-carrier protein] = (S)-Hydroxydecanoyl-CoA + ACP
